Organism: Mycobacterium tuberculosis (strain ATCC 25177 / H37Ra)

Sub-pathway: UMP from uracil
Step 1 of 1: Uracil phosphoribosyltransferase, gene upp (MRA_3350), UniProt A5U7Y3, EC 2.4.2.9
  UMP + diphosphate = 5-phospho-alpha-D-ribose 1-diphosphate + uracil [RHEA:13017]
  Cofactors: Mg(2+)
  Regulation: Allosterically activated by GTP.
  Function: Catalyzes the conversion of uracil and 5-phospho-alpha-D-ribose 1-diphosphate (PRPP) to UMP and diphosphate.
  Evidence for the pathway: by sequence model

Pathway: UMP biosynthesis via salvage pathway (pyrimidine metabolism) in Mycobacterium tuberculosis (strain ATCC 25177 / H37Ra).
